SLC6A6
Organism: Homo sapiens
Identifier: P31641
Protein name: Sodium- and chloride-dependent taurine transporter

Regulation collected from pathway and interaction resources:
TP53 (Cellular tumor antigen p53) represses transcription of SLC6A6 [ExTRI, GEREDB, PAZAR, ReMap, TRRUST, DoRothEA confidence A; PMID 12163498, 15942793, 16734743, 20804603]
hsa-miR-96 targets the mRNA of SLC6A6 [miRTarBase; PMID 24304186]

Intercellular roles and location: cell surface, cell surface ligand, extracellular, intracellular, plasma membrane, plasma membrane transmembrane, receptor, transmembrane, transporter